Organism: Homo sapiens
Source: TCDB, family

Members (2):
- SRD5A2, STRA6

Category: Vitamin A Receptor/Transporter (STRA6)